Metformin (part 1 of 3)
Mus musculus, Comparative Toxicogenomics Database, MeSH D008687

Metformin results in decreased expression of mRNA:
- Ccr7, Csf2rb, Jaml, Mmp9, Pdcd1, Sulf1 (PMID 37314160)
- Foxo1, Hnf4a, Klf15, Nr0b2, Pck1 (PMID 24428821)
- Gmpr, Mug2, Prdx2, Slc2a4, Zfp791 (PMID 23457588)
- Cyp17a1, Esrra, Sirt3 (PMID 23166782)
- Cyp27a1, Slc10a1 (PMID 34058177)
- Fasn, Hmgcr (PMID 21870829)
- Il15ra, Ppara (PMID 22117073)
- G6pc1 (PMID 19664596)
- Sirt7 (PMID 24687991)

Metformin results in increased expression of mRNA:
- Cyp1a1, Cyp2b10, Cyp2e1, Cyp3a11, Cyp4a10, Cyp4a14 (PMID 22342832)
- Il6, Pik3r1, Pparg, Slc2a4, Tnf (PMID 21870829)
- Insig1, Mef2b, Raet1b, Sst, Zfp239 (PMID 23457588)
- Nrf1, Ppargc1a (PMID 24428821)
- Sirt2, Sirt4 (PMID 24687991)
- Il1rn (PMID 22117073)
- Sirt1 (PMID 23166782)
- Slco1a4 (PMID 34058177)
- Ucp2 (PMID 22815988)

Metformin results in increased expression of protein:
- Ifng, Il6, Lep, Tnf (PMID 20869956)
- Cyp7a1, Rab11a, Slc10a2 (PMID 34058177)
- mt-Co1 (PMID 23166782)
- Nos2 (PMID 24770553)
- Pdx1 (PMID 16489446)
- Ppargc1a (PMID 24428821)
- Sirt2 (PMID 24687991)
- Ucp2 (PMID 34302933)

Metformin results in decreased expression of protein:
- Cyp8b1, Slc10a1 (PMID 34058177)
- Hnf4a (PMID 24428821)
- Sirt3 (PMID 23166782)
- Sirt5 (PMID 24687991)

Metformin results in increased phosphorylation of protein:
- Prkaa1 (PMID 22815988)
- Prkaa2 (PMID 36639407)
- Sirt1 (PMID 34058177)

Metformin results in increased activity of protein:
- Cat (PMID 24717679)
- Nfe2l2 (PMID 30114225)

Metformin results in decreased activity of protein:
- Ache (PMID 28259689)

Metformin results in increased secretion of protein:
- Ins1 (PMID 29991592)

Interactions in context:
- [Metformin co-treated with Ethinyl Estradiol] results in decreased expression of ABCB11 protein (PMID 34058177)
- Metformin inhibits the reaction [Ethinyl Estradiol results in increased expression of ABCC4 protein] (PMID 34058177)
- Metformin inhibits the reaction [Arsenic Trioxide results in decreased expression of ABCC5 mRNA] (PMID 29095437)
- [Rosiglitazone co-treated with Metformin] results in increased expression of ABCC9 mRNA alternative form (PMID 20823565)
- [Rosiglitazone co-treated with Metformin] results in increased expression of ABCC9 protein alternative form (PMID 20823565)
- Metformin inhibits the reaction [Olanzapine results in decreased expression of ACACA mRNA] (PMID 32652086)
- Metformin inhibits the reaction [[Streptozocin co-treated with Niacinamide] results in increased expression of ACE mRNA] (PMID 37120126)
- Metformin inhibits the reaction [[Streptozocin co-treated with Niacinamide] results in decreased expression of ACE2 mRNA] (PMID 37120126)
- [imeglimin co-treated with Metformin] results in decreased expression of ADAM8 mRNA (PMID 37314160)
- Metformin inhibits the reaction [Folic Acid results in increased expression of ADGRE1 mRNA] (PMID 29380373)
- Metformin inhibits the reaction [Olanzapine results in decreased expression of ADIPOQ protein] (PMID 32652086)
- Metformin inhibits the reaction [[Streptozocin co-treated with Dietary Fats] results in decreased expression of ADIPOQ protein] (PMID 37337224)
- Metformin inhibits the reaction [Arsenic Trioxide results in increased expression of AEN mRNA] (PMID 29095437)
- Metformin inhibits the reaction [Olanzapine results in increased expression of AGRP mRNA] (PMID 32652086)
- Metformin inhibits the reaction [AGT protein results in increased activity of and results in increased phosphorylation of HMGCR protein] (PMID 29499335)
- Metformin inhibits the reaction [AGT protein results in increased cleavage of and affects the localization of SREBF2 protein] (PMID 29499335)
- Metformin inhibits the reaction [AGT protein results in increased expression of LDLR protein] (PMID 29499335)
- Metformin inhibits the reaction [AGT protein results in increased expression of SREBF2 protein] (PMID 29499335)
- Metformin inhibits the reaction [AGT protein results in increased secretion of CCL2 protein] (PMID 29499335)
- Metformin inhibits the reaction [AGT protein results in increased secretion of TNF protein] (PMID 29499335)
- Metformin inhibits the reaction [[Streptozocin co-treated with Niacinamide] results in increased expression of AGTR1A mRNA] (PMID 37120126)
- Metformin inhibits the reaction [Acetaminophen affects the localization of AIFM1 protein] (PMID 27562556)
- Metformin inhibits the reaction [[Dietary Sugars co-treated with Dietary Fats co-treated with Streptozocin] results in decreased phosphorylation of AKT1 protein] (PMID 31743741)
- Metformin inhibits the reaction [Olanzapine results in decreased expression of AKT1 mRNA] (PMID 32652086)
- Metformin inhibits the reaction [Streptozocin results in decreased phosphorylation of AKT1 protein] (PMID 34649470)
- Metformin inhibits the reaction [IL13 protein results in increased expression of ARG1 mRNA] (PMID 26497364)
- Metformin inhibits the reaction [Arsenic Trioxide results in decreased expression of ARPC5L mRNA] (PMID 29095437)
- Metformin inhibits the reaction [Rotenone results in increased expression of ATF4 mRNA] (PMID 32189544)
- Metformin inhibits the reaction [Rotenone results in increased expression of ATF6 mRNA] (PMID 32189544)
- Metformin inhibits the reaction [Arsenic Trioxide results in decreased expression of ATP5MC2 mRNA] (PMID 29095437)
- Metformin inhibits the reaction [Streptozocin results in increased expression of B2M protein] (PMID 34649470)
- Metformin inhibits the reaction [Streptozocin results in increased expression of BAX protein] (PMID 34649470)
- SIRT3 protein promotes the reaction [Metformin inhibits the reaction [Cisplatin results in increased expression of BAX mRNA]] (PMID 36800006)
- SIRT3 protein promotes the reaction [Metformin inhibits the reaction [Cisplatin results in increased expression of BAX protein]] (PMID 36800006)
- Metformin inhibits the reaction [Streptozocin results in decreased expression of BCL2 protein] (PMID 34649470)
- [imeglimin co-treated with Metformin] results in decreased expression of BST1 mRNA (PMID 37314160)
- Deoxyglucose promotes the reaction [Metformin inhibits the reaction [Arsenic Trioxide results in increased expression of CASP3 protein modified form]] (PMID 29095437)
- [imeglimin co-treated with Metformin] results in decreased cleavage of CASP3 protein (PMID 37314160)
- Metformin inhibits the reaction [Arsenic Trioxide results in increased expression of CASP3 protein modified form] (PMID 29095437)
- Metformin inhibits the reaction [Streptozocin results in increased cleavage of CASP3 protein] (PMID 34649470)
- SIRT3 protein promotes the reaction [Metformin inhibits the reaction [Cisplatin results in increased cleavage of CASP3 protein]] (PMID 36800006)
- Metformin inhibits the reaction [[sodium arsenate results in increased abundance of Arsenic] which results in decreased expression of CAT protein] (PMID 37759824)
- Metformin inhibits the reaction [[Streptozocin co-treated with Niacinamide] results in decreased activity of CAT protein] (PMID 37120126)
- Metformin promotes the reaction [Carbon Tetrachloride results in increased activity of CAT protein] (PMID 24717679)
- Metformin inhibits the reaction [Arsenic Trioxide results in increased expression of CBY1 mRNA] (PMID 29095437)
- Metformin inhibits the reaction [Folic Acid results in increased expression of CCL2 mRNA] (PMID 29380373)
- Metformin inhibits the reaction [IL13 protein results in increased expression of CCL2 mRNA] (PMID 26497364)
- [imeglimin co-treated with Metformin] results in decreased expression of CCL21A mRNA (PMID 37314160)
- Metformin inhibits the reaction [IL13 protein results in increased expression of CCL24 mRNA] (PMID 26497364)
- Metformin inhibits the reaction [Arsenic Trioxide results in decreased expression of CCL27A mRNA] (PMID 29095437)
- Metformin inhibits the reaction [IL13 protein results in increased expression of CCL7 mRNA] (PMID 26497364)
- Metformin inhibits the reaction [IL13 protein results in increased expression of CCR2 mRNA] (PMID 26497364)
- [imeglimin co-treated with Metformin] results in decreased expression of CCR7 mRNA (PMID 37314160)
- Metformin inhibits the reaction [Arsenic Trioxide results in increased expression of CDIP1 mRNA] (PMID 29095437)
- Metformin inhibits the reaction [Doxorubicin results in increased activity of CES1G protein] (PMID 38364893)
- Metformin inhibits the reaction [IL13 protein results in increased expression of CHIL3 mRNA] (PMID 26497364)
- Metformin inhibits the reaction [Arsenic Trioxide results in increased expression of CKAP2 mRNA] (PMID 29095437)
- [imeglimin co-treated with Metformin] results in decreased expression of CLCF1 mRNA (PMID 37314160)
- Metformin inhibits the reaction [Folic Acid results in increased expression of COL4A1 mRNA] (PMID 29380373)
- Metformin inhibits the reaction [[sodium arsenate results in increased abundance of Arsenic] which results in increased expression of CPT2 mRNA] (PMID 37759824)
- Metformin inhibits the reaction [Arsenic Trioxide results in increased expression of CPTP mRNA] (PMID 29095437)
- Metformin inhibits the reaction [Arsenic Trioxide results in increased expression of CREB3L2 mRNA] (PMID 29095437)
- Metformin inhibits the reaction [[sodium arsenate results in increased abundance of Arsenic] which results in increased expression of CROT mRNA] (PMID 37759824)
- Metformin inhibits the reaction [[sodium arsenate results in increased abundance of Arsenic] which results in increased expression of CRP protein] (PMID 37759824)
- [imeglimin co-treated with Metformin] results in decreased expression of CSF2RB mRNA (PMID 37314160)
- Metformin inhibits the reaction [Arsenic Trioxide results in decreased expression of CTTNBP2NL mRNA] (PMID 29095437)
- [imeglimin co-treated with Metformin] results in decreased expression of CXCL12 mRNA (PMID 37314160)
- Metformin inhibits the reaction [IL13 protein results in increased expression of CXCL2 mRNA] (PMID 26497364)
- Metformin inhibits the reaction [[Streptozocin co-treated with Niacinamide] results in increased expression of CYBB mRNA] (PMID 37120126)
- Metformin inhibits the reaction [Doxorubicin results in increased secretion of CYCS protein] (PMID 37453608)
- Metformin inhibits the reaction [Streptozocin affects the localization of CYCS protein] (PMID 34649470)
- Metformin promotes the reaction [Streptozocin results in increased expression of CYP1A1 mRNA] (PMID 22342832)
- [Ethinyl Estradiol co-treated with Metformin] results in decreased expression of CYP27A1 mRNA (PMID 34058177)
- [Metformin co-treated with Ethinyl Estradiol] results in decreased expression of CYP27A1 protein (PMID 34058177)
- Metformin promotes the reaction [Streptozocin results in increased expression of CYP2B9 mRNA] (PMID 22342832)
- Metformin inhibits the reaction [Pregnenolone Carbonitrile results in increased expression of CYP3A11 mRNA] (PMID 21920351)
- Metformin inhibits the reaction [Arsenic Trioxide results in increased expression of CYP4F37 mRNA] (PMID 29095437)
- [Ethinyl Estradiol co-treated with Metformin] results in decreased expression of CYP7A1 mRNA (PMID 34058177)
- [Metformin co-treated with Ethinyl Estradiol] results in decreased expression of CYP7A1 protein (PMID 34058177)
- [Ethinyl Estradiol co-treated with Metformin] results in decreased expression of CYP7B1 mRNA (PMID 34058177)
- [Ethinyl Estradiol co-treated with Metformin] results in decreased expression of CYP8B1 mRNA (PMID 34058177)
- [Metformin co-treated with Ethinyl Estradiol] results in decreased expression of CYP8B1 protein (PMID 34058177)
- Metformin inhibits the reaction [Rotenone results in increased expression of DDIT3 mRNA] (PMID 32189544)
- Metformin inhibits the reaction [Arsenic Trioxide results in increased expression of DENR mRNA] (PMID 29095437)
- Metformin inhibits the reaction [Arsenic Trioxide results in increased expression of DHX9 mRNA] (PMID 29095437)
- Metformin inhibits the reaction [Acetaminophen affects the localization of DIABLO protein] (PMID 27562556)
- Metformin inhibits the reaction [Arsenic Trioxide results in increased expression of DPEP1 mRNA] (PMID 29095437)
- Metformin inhibits the reaction [Arsenic Trioxide results in increased expression of EDA2R mRNA] (PMID 29095437)
- Metformin inhibits the reaction [IL13 protein results in increased expression of EDN1 mRNA] (PMID 26497364)
- [imeglimin co-treated with Metformin] results in decreased expression of EGR3 mRNA (PMID 37314160)
- Metformin inhibits the reaction [Arsenic Trioxide results in decreased expression of EQTN mRNA] (PMID 29095437)
- Metformin inhibits the reaction [GCG protein results in increased expression of ESRRA mRNA] (PMID 23166782)
- Metformin inhibits the reaction [Arsenic Trioxide results in increased expression of FAAP20 mRNA] (PMID 29095437)
- Metformin inhibits the reaction [IL13 protein results in increased expression of FGF1 mRNA] (PMID 26497364)
- [Ethinyl Estradiol co-treated with Metformin] results in decreased expression of FGF15 mRNA (PMID 34058177)
- Metformin inhibits the reaction [Folic Acid results in increased expression of FN1 mRNA] (PMID 29380373)
- Metformin inhibits the reaction [Folic Acid results in increased expression of FN1 protein] (PMID 29380373)
- Metformin inhibits the reaction [Dietary Fats results in decreased expression of FNDC5 mRNA] (PMID 36375515)
- Metformin inhibits the reaction [Dietary Fats results in decreased expression of FNDC5 protein] (PMID 36375515)
- [Metformin co-treated with Glucose] affects the localization of FOXA2 protein (PMID 16489446)
- Metformin inhibits the reaction [[sodium arsenate results in increased abundance of Arsenic] which results in increased expression of G6PC1 mRNA] (PMID 37759824)
- [Metformin co-treated with GCG] results in increased expression of IL1RN mRNA (PMID 22117073)
- Metformin inhibits the reaction [GCG protein results in increased expression of PPARGC1A mRNA] (PMID 22117073)
- Metformin inhibits the reaction [GCG protein results in increased expression of SIRT3 mRNA] (PMID 23166782)
- Metformin promotes the reaction [GCG protein results in decreased expression of IL15RA mRNA] (PMID 22117073)
- Metformin inhibits the reaction [[sodium arsenate results in increased abundance of Arsenic] which results in decreased expression of GCK mRNA] (PMID 37759824)
- Metformin inhibits the reaction [Arsenic Trioxide results in increased expression of GCNT3 mRNA] (PMID 29095437)
- Metformin inhibits the reaction [Olanzapine results in increased expression of GFAP mRNA] (PMID 32652086)
- Metformin inhibits the reaction [Olanzapine results in increased expression of GHRL protein] (PMID 32652086)
- Metformin inhibits the reaction [Olanzapine results in increased expression of GHSR mRNA] (PMID 32652086)
- Metformin inhibits the reaction [Doxorubicin results in increased activity of GOT1 protein] (PMID 38364893)
- Metformin inhibits the reaction [Acetaminophen results in increased expression of and results in increased secretion of and results in increased activity of GPT protein] (PMID 27562556)
- Metformin inhibits the reaction [Carbon Tetrachloride results in increased expression of GPT protein] (PMID 24717679)
- Metformin inhibits the reaction [[Dietary Sugars co-treated with Dietary Fats co-treated with Streptozocin] results in increased expression of GPT protein] (PMID 31743741)
- Metformin inhibits the reaction [Doxorubicin results in increased activity of GPT protein] (PMID 38364893)
- Metformin inhibits the reaction [Doxorubicin results in increased secretion of GPT protein] (PMID 38364893)
- Metformin inhibits the reaction [[sodium arsenate results in increased abundance of Arsenic] which results in increased expression of GPT protein] (PMID 37759824)
- Metformin inhibits the reaction [Streptozocin results in decreased phosphorylation of GSK3B protein] (PMID 34649470)
- Metformin inhibits the reaction [Arsenic Trioxide results in increased expression of GSPT1 mRNA] (PMID 29095437)
- Metformin inhibits the reaction [Carbon Tetrachloride results in decreased activity of GSR protein] (PMID 24717679)
- Metformin inhibits the reaction [[sodium arsenate results in increased abundance of Arsenic] which results in decreased expression of GSR protein] (PMID 37759824)
- Metformin inhibits the reaction [Arsenic Trioxide results in decreased expression of HEATR6 mRNA] (PMID 29095437)
- Metformin inhibits the reaction [Arsenic Trioxide results in decreased expression of HOOK2 mRNA] (PMID 29095437)
- Metformin inhibits the reaction [Rotenone results in increased expression of HSPA5 mRNA] (PMID 32189544)
- Metformin inhibits the reaction [IL13 protein results in increased expression of IGF1 mRNA] (PMID 26497364)
- Metformin inhibits the reaction [Streptozocin results in decreased expression of IGF1 protein] (PMID 23927877)
- Metformin inhibits the reaction [[Streptozocin co-treated with Niacinamide] results in decreased expression of IL10 mRNA] (PMID 37120126)
- Metformin inhibits the reaction [[Streptozocin co-treated with Niacinamide] results in decreased expression of IL10 protein] (PMID 37120126)
- [imeglimin co-treated with Metformin] results in decreased expression of IL11 mRNA (PMID 37314160)
- Metformin inhibits the reaction [IL13 protein results in increased expression of IL1B mRNA] (PMID 26497364)
- Metformin inhibits the reaction [IL13 protein results in increased expression of MGL2 mRNA] (PMID 26497364)
- Metformin inhibits the reaction [IL13 protein results in increased expression of MMP10 mRNA] (PMID 26497364)
- Metformin inhibits the reaction [IL13 protein results in increased expression of MMP14 mRNA] (PMID 26497364)
- Metformin inhibits the reaction [IL13 protein results in increased expression of MMP9 mRNA] (PMID 26497364)
- Metformin inhibits the reaction [IL13 protein results in increased expression of MRC1 mRNA] (PMID 26497364)
- Metformin inhibits the reaction [IL13 protein results in increased expression of MRC1 protein] (PMID 26497364)
- Metformin inhibits the reaction [IL13 protein results in increased expression of PPARG mRNA] (PMID 26497364)
- Metformin inhibits the reaction [IL13 protein results in increased expression of RETNLA mRNA] (PMID 26497364)
- [Metformin co-treated with Cyclic AMP] results in decreased expression of IL15RA mRNA (PMID 22117073)
- Metformin inhibits the reaction [Rotenone results in increased expression of IL1B mRNA] (PMID 32189544)
- Metformin inhibits the reaction [Streptozocin results in increased expression of IL1B protein] (PMID 28259689)
- Cyclic AMP promotes the reaction [Metformin results in increased expression of IL1RN mRNA] (PMID 22117073)
- Metformin promotes the reaction [Cyclic AMP results in increased expression of IL1RN mRNA] (PMID 22117073)
- [imeglimin co-treated with Metformin] results in decreased expression of IL33 mRNA (PMID 37314160)
- 3-benzyl-5-((2-nitrophenoxy)methyl)dihydrofuran-2(3H)-one inhibits the reaction [Metformin inhibits the reaction [lipopolysaccharide, E coli O55-B5 results in increased expression of IL6 protein]] (PMID 29859833)
- dorsomorphin inhibits the reaction [Metformin inhibits the reaction [lipopolysaccharide, E coli O55-B5 results in increased expression of IL6 protein]] (PMID 29859833)
- Metformin inhibits the reaction [Carbon Tetrachloride results in increased expression of IL6 protein] (PMID 24717679)
- Metformin inhibits the reaction [lipopolysaccharide, E coli O55-B5 results in increased expression of IL6 protein] (PMID 29859833)
- Metformin inhibits the reaction [Lipopolysaccharides results in increased expression of IL6 protein] (PMID 28096963)
- Metformin inhibits the reaction [Olanzapine results in increased expression of IL6 protein] (PMID 32652086)
- Metformin inhibits the reaction [[sodium arsenate results in increased abundance of Arsenic] which results in increased expression of IL6 protein] (PMID 37759824)
- Metformin inhibits the reaction [[Streptozocin co-treated with Dietary Fats] results in increased expression of INS1 protein] (PMID 37337224)
- Metformin inhibits the reaction [Streptozocin results in decreased expression of INSR mRNA] (PMID 23927877)
- Metformin inhibits the reaction [Streptozocin results in decreased expression of IRS1 protein] (PMID 23927877)
- Metformin promotes the reaction [[Dietary Sugars co-treated with Dietary Fats co-treated with Streptozocin] results in decreased phosphorylation of IRS1 protein] (PMID 31743741)
- Metformin inhibits the reaction [Dietary Fats results in decreased expression of IRS2 protein] (PMID 36592823)
- Metformin inhibits the reaction [Arsenic Trioxide results in decreased expression of ITPR2 mRNA] (PMID 29095437)
- [imeglimin co-treated with Metformin] results in decreased expression of JAML mRNA (PMID 37314160)
- Metformin inhibits the reaction [Arsenic Trioxide results in increased expression of JKAMP mRNA] (PMID 29095437)
- Metformin promotes the reaction [[Streptozocin co-treated with Niacinamide] results in decreased expression of KEAP1 mRNA] (PMID 37120126)
- Metformin inhibits the reaction [[sodium arsenate results in increased abundance of Arsenic] which results in increased expression of LCAT mRNA] (PMID 37759824)
- Metformin inhibits the reaction [Arsenic Trioxide results in decreased expression of LCE1D mRNA] (PMID 29095437)
- Metformin inhibits the reaction [Arsenic Trioxide results in decreased expression of LCORL mRNA] (PMID 29095437)
- Metformin inhibits the reaction [Doxorubicin results in increased activity of LDHA protein] (PMID 37453608)
- Metformin inhibits the reaction [Doxorubicin results in increased expression of LDHA protein] (PMID 37453608)
- Metformin inhibits the reaction [Doxorubicin results in increased secretion of LDHA protein] (PMID 38364893)
- Metformin inhibits the reaction [Hydrogen Peroxide results in increased expression of LDLR protein] (PMID 29499335)
- Metformin inhibits the reaction [Olanzapine results in increased expression of LEP protein] (PMID 32652086)
- Metformin inhibits the reaction [Arsenic Trioxide results in increased expression of LMNA mRNA] (PMID 29095437)
- [imeglimin co-treated with Metformin] results in decreased expression of LRG1 mRNA (PMID 37314160)
- Metformin inhibits the reaction [Arsenic Trioxide results in decreased expression of MAP4K2 mRNA] (PMID 29095437)
- Metformin inhibits the reaction [Arsenic Trioxide results in increased expression of MCTP2 mRNA] (PMID 29095437)
- Metformin inhibits the reaction [Arsenic Trioxide results in increased expression of MED29 mRNA] (PMID 29095437)
- Metformin inhibits the reaction [Arsenic Trioxide results in decreased expression of METTL22 mRNA] (PMID 29095437)
- Metformin inhibits the reaction [[Streptozocin co-treated with Dietary Fats] results in decreased expression of MICU1 mRNA] (PMID 37337224)
- Metformin inhibits the reaction [[Streptozocin co-treated with Dietary Fats] results in decreased expression of MICU1 protein] (PMID 37337224)
- Metformin inhibits the reaction [[Streptozocin co-treated with Niacinamide] results in increased expression of MIR125B] (PMID 37120126)
- Metformin promotes the reaction [[Streptozocin co-treated with Niacinamide] results in increased expression of MIR200A] (PMID 37120126)
- [imeglimin co-treated with Metformin] results in decreased expression of MMP9 mRNA (PMID 37314160)
- Metformin inhibits the reaction [Carbon Tetrachloride results in increased activity of MPO protein] (PMID 24717679)
- Metformin inhibits the reaction [Tetradecanoylphorbol Acetate results in increased expression of MRC1 mRNA] (PMID 26497364)
- Metformin inhibits the reaction [Tetradecanoylphorbol Acetate results in increased expression of MRC1 protein] (PMID 26497364)
